Left side:
- 1-O-hexadecyl-2-acetyl-sn-glycero-3-phosphoethanolamine [1-hexadecyl-2-acetyl-sn-glycero-3-phosphoethanolamine zwitterion]: CHEBI:78387; formula C23H48NO7P, charge 0; SMILES CCCCCCCCCCCCCCCCOC[C@H](COP(=O)([O-])OCC[NH3+])OC(C)=O
- H2O [water]: CHEBI:15377; formula H2O, charge 0; SMILES O
Right side:
- 1-O-hexadecyl-sn-glycero-3-phosphoethanolamine [1-hexadecyl-sn-glycero-3-phosphoethanolamine zwitterion]: CHEBI:78390; formula C21H46NO6P, charge 0; SMILES CCCCCCCCCCCCCCCCOC[C@@H](O)COP(=O)([O-])OCC[NH3+]
- acetate: CHEBI:30089; formula C2H3O2, charge -1; SMILES CC(=O)[O-]
- H(+) [hydron]: CHEBI:15378; formula H, charge 1; SMILES [H+]
Reaction SMILES (left to right): CCCCCCCCCCCCCCCCOC[C@H](COP(=O)([O-])OCC[NH3+])OC(C)=O.[H]O[H]>>CCCCCCCCCCCCCCCCOC[C@@H](O)COP(=O)([O-])OCC[NH3+].CC(=O)[O-].[H+]
Status: approved, chemically balanced.

Enzymes curated in Swiss-Prot (6 proteins, 6 organisms):
- Bos taurus (Bovine): PAFAH1B2P68402, Platelet-activating factor acetylhydrolase IB subunit alpha2 (P68401; physiological direction left-to-right; experimental; PMID:10542206)
- Gallus gallus (Chicken): PAFAH1B2, Platelet-activating factor acetylhydrolase IB subunit alpha2 (Q5ZMS2; physiological direction left-to-right; by similarity)
- Homo sapiens (Human): PAFAH1B2, Platelet-activating factor acetylhydrolase IB subunit alpha2 (P68402; physiological direction left-to-right; by similarity)
- Mus musculus (Mouse): Pafah1b2, Platelet-activating factor acetylhydrolase IB subunit alpha2 (Q61206; physiological direction left-to-right; by similarity)
- Pongo abelii (Sumatran orangutan) (Pongo pygmaeus abelii): PAFAH1B2, Platelet-activating factor acetylhydrolase IB subunit alpha2 (Q5R4G2; physiological direction left-to-right; by similarity)
- Rattus norvegicus (Rat): Pafah1b2, Platelet-activating factor acetylhydrolase IB subunit alpha2 (O35264; physiological direction left-to-right; by similarity)

Literature: PMID:10542206

These participants make up RHEA:41708: 1-O-hexadecyl-2-acetyl-sn-glycero-3-phosphoethanolamine + H2O = 1-O-hexadecyl-sn-glycero-3-phosphoethanolamine + acetate + H(+)
